Iron
Drosophila melanogaster, Comparative Toxicogenomics Database, MeSH D007501

Interactions in context:
- MCO3 gene mutant form inhibits the reaction [MVL gene mutant form results in decreased abundance of Iron] (PMID 21346125)
- Copper Sulfate promotes the reaction [MVL gene mutant form results in decreased abundance of Iron] (PMID 21346125)
- MVL gene mutant form results in decreased abundance of Iron (PMID 21346125)
- PARK protein affects the susceptibility to Iron (PMID 23046578)

Effects on cell and tissue processes:
- Deferoxamine affects the reaction [[PARK protein affects the susceptibility to Iron] which affects multicellular organismal locomotion] (PMID 23046578)
- Iron affects the reaction [[PARK protein affects the susceptibility to Deferoxamine] which affects multicellular organismal locomotion] (PMID 23046578)
- [PARK protein affects the susceptibility to Iron] which affects multicellular organismal locomotion (PMID 23046578)
